# GMP reductase (gene GMPR, UniProt Q08DA2, BMDBP00999)

Organism: Bos taurus
Type: enzyme
General function: Nucleotide transport and metabolism
Specific function: Catalyzes the irreversible NADPH-dependent deamination of GMP to IMP. It functions in the conversion of nucleobase, nucleoside and nucleotide derivatives of G to A nucleotides, and in maintaining the intracellular balance of A and G nucleotides.

## Associated metabolites
Inosinic acid; Inosine triphosphate; NADP; NADPH; Potassium